# Na(+)/H(+) exchange regulatory cofactor NHE-RF1 (gene SLC9A3R1, UniProt O14745, HMDBP01793, locus 17q25.1); also called EBP50, Ezrin-radixin-moesin-binding phosphoprotein 50, NHERF-1, Regulatory cofactor of Na(+)/H(+) exchanger, Sodium-hydrogen exchanger regulatory factor 1, Solute carrier family 9 isoform A3 regulatory factor 1

Organism: Homo sapiens
Location: Cytoplasm; Endomembrane system; Peripheral membrane protein; Apical cell membrane; Cell projection; Cell projection; Cell projection; filopodium; ruffle; microvillus
General function: Posttranslational modification, protein turnover, chaperones
Specific function: Scaffold protein that connects plasma membrane proteins with members of the ezrin/moesin/radixin family and thereby helps to link them to the actin cytoskeleton and to regulate their surface expression. Necessary for recycling of internalized ADRB2. Was first known to play a role in the regulation of the activity and subcellular location of SLC9A3. Necessary for cAMP-mediated phosphorylation and inhibition of SLC9A3. May enhance Wnt signaling. May participate in HTR4 targeting to microvilli. Interacts with MCC
Domains: PDZ (PF00595), EBP50_C-term (PF09007)

## Associated metabolites
Cyclic AMP

## Gene Ontology
Function: protein binding; binding

## References
PMID 15489334, PMID 18669648, PMID 17081983, PMID 17924679, PMID 18088087, PMID 18220336, PMID 12665801, PMID 12080081, PMID 12444018, PMID 11882663, PMID 10499588, PMID 9314537, PMID 9430655, PMID 9096337, PMID 11684085, PMID 11285285, PMID 11956211, PMID 12004055, PMID 12193606, PMID 12403779, PMID 12154080, PMID 12145337, PMID 12830000, PMID 12471024, PMID 19555689, PMID 11304524, PMID 11352585, PMID 15020681, PMID 16615918, PMID 18784102